GDP-D-glycero-alpha-D-manno-heptose biosynthesis in Aneurinibacillus thermoaerophilus

Class: Nucleotide-sugar biosynthesis

Sub-pathway: GDP-D-glycero-alpha-D-manno-heptose from D-glycero-alpha-D-manno-heptose 7-phosphate
Step 1 of 3: D-glycero-alpha-D-manno-heptose 7-phosphate kinase, gene hddA, UniProt Q9AGY8, EC 2.7.1.168
  D-glycero-alpha-D-manno-heptose 7-phosphate + ATP = D-glycero-alpha-D-manno-heptose 1,7-bisphosphate + ADP + H(+) [RHEA:27570] PMID:11279237
  Function: Catalyzes the phosphorylation of D-glycero-alpha-D-manno-heptose 7-phosphate at the C-1 position to form D-glycero-alpha-D-manno-heptose 1,7-bisphosphate.
  Evidence for the pathway: experimental (PMID:11279237)
Step 2 of 3: D-glycero-alpha-D-manno-heptose-1,7-bisphosphate 7-phosphatase, gene gmhB, UniProt Q9AGY5, EC 3.1.3.83
  D-glycero-alpha-D-manno-heptose 1,7-bisphosphate + H2O = D-glycero-alpha-D-manno-heptose 1-phosphate + phosphate [RHEA:28522] PMID:11279237
  Cofactors: Mg(2+), Zn(2+)
  Location: Cytoplasm
  Evidence for the pathway: experimental (PMID:11279237)
Step 3 of 3: D-glycero-alpha-D-manno-heptose 1-phosphate guanylyltransferase, gene hddC, UniProt Q9AGY6, EC 2.7.7.71
  D-glycero-alpha-D-manno-heptose 1-phosphate + GTP + H(+) = GDP-D-glycero-alpha-D-manno-heptose + diphosphate [RHEA:27461] PMID:11279237
  Evidence for the pathway: experimental (PMID:11279237)
